Reactions of EC class 1.9.3 outside named pathways (BKMS-react)

- cytochrome-c oxidase (EC 1.9.3.1): 4 ferrocytochrome c + O2 + 4 H+ = 4 ferricytochrome c + 2 H2O
   note: natural substrates
   ids: KEGG R00081; SABIO-RK 563; BRENDA BR37111